5-dehydroisoavenasterol (cpd45774) in ModelSEED biochemistry

formula C29H46O, charge 0, mass 410.682; SMILES C/C=C(\CC[C@@H](C)[C@H]1CC[C@H]2C3=CC=C4C[C@@H](O)CC[C@]4(C)[C@H]3CC[C@]12C)C(C)C; InChIKey XPRWWANUPMYKMF-XFVTWJKKSA-N

MetaCyc CPD-24185

Formed in:
- O2 + 2 H+ + 2 FERROCYTOCHROME-B5 + isoavenasterol <=> 2 H2O + 2 FERRICYTOCHROME-B5 + 5-dehydroisoavenasterol (rxn57363)
- NADP + Fucosterol <=> NADPH + H+ + 5-dehydroisoavenasterol (rxn60602)